Ketone bodies synthesis and degradation
Caenorhabditis elegans pathway, WikiPathways WP427
Classified as: ketone bodies metabolic pathway

Ketone bodies are three water-soluble compounds that are produced as by-products when fatty acids are broken down for energy in the liver and kidney. They are used as a source of energy in the heart and brain. In the brain, they are a vital source of energy during fasting.

Source: Wikipedia

How the pathway is wired:
- [Fatty Acid beta-oxidation] leads to Acetyl-CoA (dashed line)
- Acetyl-CoA leads to 3-Hydroxy-3-methylglutaryl-CoA + Acetoacetate (catalysed by Y71G12B.10)
- Acetoacetate <-> 3-Hydroxy-butyrate (catalysed by BDH)
- Acetoacetate leads to Acetoacetyl-CoA (catalysed by C05C10.3)
- Acetoacetyl-CoA leads to Acetyl-CoA (catalysed by kat-1)
- Acetoacetyl-CoA leads to 3-Hydroxy-3-methylglutaryl-CoA (also taking part, side not shown in the drawing: Acetyl-CoA; catalysed by HMGCS2)
- Acetoacetyl-CoA leads to [Fatty acid metabolism] (dashed line)
- [Sterol biosynthesis] <-> 3-Hydroxy-3-methylglutaryl-CoA (dashed line)
- [Glycolysis] leads to Acetyl-CoA (dashed line)
- [Pyruvate metabolism] leads to Acetoacetyl-CoA (dashed line)

Members (3): Y71G12B.10, C05C10.3, kat-1

Compounds: 3-Hydroxy-butyrate (CHEBI:37054), Acetoacetate (CHEBI:13705), 3-Hydroxy-3-methylglutaryl-CoA (CHEBI:11814), Acetyl-CoA (CHEBI:15351), Acetoacetyl-CoA (CHEBI:15345)

Linked pathways: Fatty Acid beta-oxidation; Pyruvate metabolism; Fatty acid metabolism; Sterol biosynthesis; Glycolysis
Diagram labels: HMG-CoA cycle; * pathway-regulated enzymes: HMG-CoA synthase, mt
References:
- Fukao T et al. (2004) Pathways and control of ketone body metabolism: on the fringe of lipid biochemistry. Prostaglandins Leukot Essent Fatty Acids. PMID 14769483